L-arginine biosynthesis in Shouchella clausii (strain KSM-K16) (Alkalihalobacillus clausii)

Class: Amino-acid biosynthesis

Regulator: Arginine repressor, gene argR (ABC2460), UniProt Q5WF65
  Location: Cytoplasm
  Function: Regulates arginine biosynthesis genes.

Sub-pathway: L-arginine from L-ornithine and carbamoyl phosphate
Step 2 of 3: Argininosuccinate synthase, gene argG (ABC2737), UniProt Q5WED8, EC 6.3.4.5
  L-citrulline + L-aspartate + ATP = 2-(N(omega)-L-arginino)succinate + AMP + diphosphate + H(+) [RHEA:10932]
  Location: Cytoplasm
  Evidence for the pathway: by sequence model
Step 3 of 3: Argininosuccinate lyase 1, gene argH1 (ABC1487), UniProt Q5WHY3, EC 4.3.2.1
  2-(N(omega)-L-arginino)succinate = fumarate + L-arginine [RHEA:24020]
  Location: Cytoplasm
  Evidence for the pathway: by sequence model
Step 3 of 3: Argininosuccinate lyase 2, gene argH2 (ABC2736), UniProt Q5WED9, EC 4.3.2.1
  2-(N(omega)-L-arginino)succinate = fumarate + L-arginine [RHEA:24020]
  Location: Cytoplasm
  Evidence for the pathway: by sequence model

Sub-pathway: L-ornithine and N-acetyl-L-glutamate from L-glutamate and N(2)-acetyl-L-ornithine (cyclic)
Step 1 of 1: Arginine biosynthesis bifunctional protein ArgJ, gene argJ (ABC2557), UniProt Q5WEW8, EC 2.3.1.35, 2.3.1.1
  N(2)-acetyl-L-ornithine + L-glutamate = N-acetyl-L-glutamate + L-ornithine [RHEA:15349]
  L-glutamate + acetyl-CoA = N-acetyl-L-glutamate + CoA + H(+) [RHEA:24292]
  Location: Cytoplasm
  Evidence for the pathway: by sequence model

Sub-pathway: N(2)-acetyl-L-ornithine from L-glutamate
Step 1 of 4: Arginine biosynthesis bifunctional protein ArgJ, gene argJ (ABC2557), UniProt Q5WEW8, EC 2.3.1.35, 2.3.1.1
  N(2)-acetyl-L-ornithine + L-glutamate = N-acetyl-L-glutamate + L-ornithine [RHEA:15349]
  L-glutamate + acetyl-CoA = N-acetyl-L-glutamate + CoA + H(+) [RHEA:24292]
  Location: Cytoplasm
  Function: Catalyzes two activities which are involved in the cyclic version of arginine biosynthesis: the synthesis of N-acetylglutamate from glutamate and acetyl-CoA as the acetyl donor, and of ornithine by transacetylation between N(2)-acetylornithine and glutamate.
  Evidence for the pathway: by sequence model
Step 2 of 4: Acetylglutamate kinase, gene argB (ABC2556), UniProt Q5WEW9, EC 2.7.2.8
  N-acetyl-L-glutamate + ATP = N-acetyl-L-glutamyl 5-phosphate + ADP [RHEA:14629]
  Location: Cytoplasm
  Function: Catalyzes the ATP-dependent phosphorylation of N-acetyl-L-glutamate.
  Evidence for the pathway: by sequence model
Step 3 of 4: N-acetyl-gamma-glutamyl-phosphate reductase, gene argC (ABC2558), UniProt Q5WEW7, EC 1.2.1.38
  N-acetyl-L-glutamate 5-semialdehyde + phosphate + NADP(+) = N-acetyl-L-glutamyl 5-phosphate + NADPH + H(+) [RHEA:21588]
  Location: Cytoplasm
  Evidence for the pathway: by sequence model
